Neuroepithelial cell-transforming gene 1 protein (gene NET1, UniProt Q7Z628, HMDBP08311, locus 10p15); also called Proto-oncogene p65 Net1, Rho guanine nucleotide exchange factor 8

Organism: Homo sapiens
Location: Nucleus; Cytoplasm
General function: Involved in Rho guanyl-nucleotide exchange factor activity
Specific function: Acts as guanine nucleotide exchange factor (GEF) for RhoA GTPase. May be involved in activation of the SAPK/JNK pathway
Domains: PH (PF00169), RhoGEF (PF00621)

Associated metabolites
Guanosine triphosphate; Guanosine diphosphate; Guanosine monophosphate

Gene Ontology
Component: cell part; intracellular
Function: rho guanyl-nucleotide exchange factor activity; ras guanyl-nucleotide exchange factor activity; small gtpase regulator activity; guanyl-nucleotide exchange factor activity; gtpase regulator activity; nucleoside-triphosphatase regulator activity; enzyme regulator activity
Process: regulation of rho protein signal transduction; regulation of ras protein signal transduction; biological regulation; regulation of biological process; regulation of small gtpase mediated signal transduction; regulation of signal transduction; regulation of cell communication; regulation of cellular process; intracellular signaling pathway; signaling; signaling pathway

References
PMID 15489334, PMID 18669648, PMID 19690332, PMID 16959974, PMID 8649828, PMID 11278519